Procainamide
Mesocricetus auratus, Comparative Toxicogenomics Database, MeSH D011342

Interactions in context:
- NAT2 protein results in increased acetylation of Procainamide (PMID 16003948)
